Caption: Biosynthetic pathway of 1 and related shunt products.
Paper: Comparative Characterization of Fungal Anthracenone and Naphthacenedione Biosynthetic Pathways Reveals an α-Hydroxylation-Dependent Claisen-Like Cyclization Catalyzed by a Dimanganese Thioesterase. Yanran Li, et al. J Am Chem Soc. ;133(39):15773-15785. PMC3183131, SF3
Pathway figure: Biosynthetic pathway of 1 and related shunt products
